One subsystem of iCstr1116FB23 (BioModels MODEL2304270004), a genome-scale metabolic model of Corynebacterium striatum: 92 reactions and 103 genes.

- N2-Acetyl-L-ornithine + H2O => Acetate + L Ornithine in the default. Acetylornithine deacetylase (EC 3.5.1.14, 3.5.1.16), encoded by I6I73_03960 or I6I73_10865 or I6I73_04865.
- Carbamoyl phosphate + L Ornithine <=> L-Citrulline + H+ + Phosphate in the default. Ornithine carbamoyltransferase (EC 2.1.3.3), encoded by I6I73_01035.
- L-Aspartate + ATP + L-Citrulline => AMP + N(omega)-(L-Arginino)succinate + H+ + Diphosphate in the default. Argininosuccinate synthase (EC 6.3.4.5), encoded by I6I73_01045.
- N(omega)-(L-Arginino)succinate <=> L-Arginine + Fumarate in the default. Argininosuccinate lyase (EC 4.3.2.1), encoded by I6I73_01050.
- L-Arginine + H2O => L Ornithine + Urea in the default. Arginase (EC 3.5.3.1), no gene assigned.
- N2-Acetyl-L-ornithine + L-Glutamate <=> N-Acetyl-L-glutamate + L Ornithine in the default. Ornithine transacetylase (EC 2.3.1.35), encoded by I6I73_01020.
- N-Acetyl-L-glutamate + ATP => N-Acetyl-L-glutamyl 5-phosphate + ADP in the default. Acetylglutamate kinase (EC 2.7.2.8), encoded by I6I73_01025.
- N-Acetyl-L-glutamate 5-semialdehyde + NADP+ + Phosphate <=> N-Acetyl-L-glutamyl 5-phosphate + H+ + NADPH in the default. N-acetyl-g-glutamyl-phosphate reductase (EC 1.2.1.38), encoded by I6I73_01015.
- S-Adenosyl-L-homocysteine + H2O => Adenine + S-Ribosyl-L-homocysteine in the default. S-adenosylhomocysteine nucleosidase (EC 3.2.2.9), encoded by I6I73_09065.
- S-Ribosyl-L-homocysteine => 4,5-dihydroxy-2,3-pentanedione + L-Homocysteine in the default. S-ribosylhomocysteine cleavage enzyme (EC 4.4.1.21), encoded by I6I73_06285.
- 5-Methyltetrahydrofolate + L-Homocysteine => L-Methionine + 5,6,7,8-Tetrahydrofolate in the default. Methionine synthase (EC 2.1.1.13), encoded by I6I73_07720.
- ATP + H2O + L-Methionine => S-Adenosyl-L-methionine + Phosphate + Diphosphate in the default. Methionine adenosyltransferase (EC 2.5.1.6), encoded by I6I73_01760.
- L-Serine + 5,6,7,8-Tetrahydrofolate <=> Glycine + H2O + 5,10-Methylenetetrahydrofolate in the default. Glycine hydroxymethyltransferase, reversible (EC 2.1.2.1), encoded by I6I73_03085.
- L-Homocysteine + 5 Methyltetrahydropteroyltri L glutamate C25H36N8O12 => Tetrahydropteroyltri L glutamate C24H34N8O12 + L-Methionine in the default. 5 methyltetrahydropteroyltriglutamate homocysteine S methyltransferase (EC 2.1.1.14), encoded by I6I73_07720.
- L-Aspartate + ATP <=> 4-Phospho-L-aspartate + ADP in the default. Aspartate kinase (EC 2.7.2.4), encoded by I6I73_06695.
- L-Aspartate 4-semialdehyde + NADP+ + Phosphate <=> 4-Phospho-L-aspartate + H+ + NADPH in the default. Aspartate-semialdehyde dehydrogenase (EC 1.2.1.11), encoded by I6I73_06690.
- ATP + 5-Phospho-alpha-D-ribose 1-diphosphate + 6 H+ => Diphosphate + 1-(5-Phosphoribosyl)-ATP in the default. ATP phosphoribosyltransferase (EC 2.4.2.17), encoded by I6I73_01420.
- H2O + 1-(5-Phosphoribosyl)-ATP => 7 H+ + Diphosphate + 1-(5-Phosphoribosyl)-AMP in the default. Phosphoribosyl-ATP pyrophosphatase (EC 3.6.1.31), encoded by I6I73_01425.
- H2O + 1-(5-Phosphoribosyl)-AMP => 1-(5-Phosphoribosyl)-5-[(5-phosphoribosylamino)methylideneamino]imidazole-4-carboxamide in the default. Phosphoribosyl-AMP cyclohydrolase (EC 3.5.4.19), encoded by I6I73_11875.
- 1-(5-Phosphoribosyl)-5-[(5-phosphoribosylamino)methylideneamino]imidazole-4-carboxamide <=> 5-[(5-phospho-1-deoxyribulos-1-ylamino)methylideneamino]-1-(5-phosphoribosyl)imidazole-4-carboxamide in the default. 1-(5-phosphoribosyl)-5-[(5-phosphoribosylamino)methylideneamino)imidazole-4-carboxamide isomerase (EC 5.3.1.16), encoded by I6I73_11860.
- L-Glutamine + 5-[(5-phospho-1-deoxyribulos-1-ylamino)methylideneamino]-1-(5-phosphoribosyl)imidazole-4-carboxamide => 5-Amino-1-(5-Phospho-D-ribosyl)imidazole-4-carboxamide + D-erythro-1-(Imidazol-4-yl)glycerol 3-phosphate + L-Glutamate + H+ in the default. Imidazole-glycerol-3-phosphate synthase (EC 2.4.2.-, 4.1.3.-), encoded by I6I73_11855 and I6I73_11870.
- D-erythro-1-(Imidazol-4-yl)glycerol 3-phosphate => H2O + 3-(Imidazol-4-yl)-2-oxopropyl phosphate in the default. Imidazoleglycerol-phosphate dehydratase (EC 4.2.1.19), encoded by I6I73_11840.
- L-Glutamate + 3-(Imidazol-4-yl)-2-oxopropyl phosphate => 2-Oxoglutarate + L-Histidinol phosphate in the default. Histidinol-phosphate transaminase (EC 2.6.1.9), encoded by I6I73_06970 or I6I73_11835.
- N2-Acetyl-L-ornithine + 2-Oxoglutarate <=> N-Acetyl-L-glutamate 5-semialdehyde + L-Glutamate in the default. Acetylornithine transaminase (EC 2.6.1.11), encoded by I6I73_01030.
- Acetyl-CoA + L-Glutamate => N-Acetyl-L-glutamate + CoA + H+ in the default. N-acetylglutamate synthase (EC 2.3.1.1), no gene assigned.
- 2-Oxoglutarate + L-Alanine <=> L-Glutamate + Pyruvate in the default. L-alanine transaminase (EC 2.6.1.2), encoded by I6I73_02805.
- 2-Oxoglutarate + L-Aspartate <=> L-Glutamate + Oxaloacetate in the default. Aspartate transaminase (EC 2.6.1.1), encoded by I6I73_09020.
- ATP + L-Glutamate + Ammonium => ADP + L-Glutamine + H+ + Phosphate in the default. Glutamine synthetase (EC 6.3.1.2), encoded by I6I73_11335 or I6I73_11400.
- Chorismate + L-Glutamine => Anthranilate + L-Glutamate + H+ + Pyruvate in the default. Anthranilate synthase (EC 4.1.3.27), encoded by I6I73_08020 or (I6I73_08015 and I6I73_08025) or (I6I73_08020 and I6I73_08025).
- Anthranilate + 5-Phospho-alpha-D-ribose 1-diphosphate => Diphosphate + N-(5-Phospho-D-ribosyl)anthranilate in the default. Anthranilate phosphoribosyltransferase (EC 2.4.2.18), encoded by I6I73_08015 or I6I73_08020.
- N-(5-Phospho-D-ribosyl)anthranilate => 1-(2-Carboxyphenylamino)-1-deoxy-D-ribulose 5-phosphate in the default. Phosphoribosylanthranilate isomerase (irreversible) (EC 5.3.1.24), encoded by I6I73_08010 or I6I73_11860.
- 1-(2-Carboxyphenylamino)-1-deoxy-D-ribulose 5-phosphate + H+ => C'-(3-Indolyl)-glycerol 3-phosphate + CO2 + H2O in the default. Indole-3-glycerol-phosphate synthase (EC 4.1.1.48), encoded by I6I73_08010 or I6I73_08020 or I6I73_11885.
- C'-(3-Indolyl)-glycerol 3-phosphate + L-Serine => Glyceraldehyde 3-phosphate + H2O + L-Tryptophan in the default. Tryptophan synthase (indoleglycerol phosphate) (EC 4.2.1.20), encoded by I6I73_08005 or (I6I73_08000 and I6I73_08005).
- Glyceraldehyde 3-phosphate + NAD+ + Phosphate <=> 3-Phospho-D-glyceroyl phosphate + H+ + NADH in the default. Glyceraldehyde-3-phosphate dehydrogenase (EC 1.2.1.12, 1.2.1.59), encoded by I6I73_01685 or I6I73_03280.
- 3-Phospho-D-glycerate + ATP <=> 3-Phospho-D-glyceroyl phosphate + ADP in the default. Phosphoglycerate kinase (EC 2.7.2.3), encoded by I6I73_01680.
- Glyceraldehyde 3-phosphate + Sedoheptulose 7-phosphate <=> D-Erythrose 4-phosphate + D-Fructose 6-phosphate in the default. Transaldolase (EC 2.2.1.2), encoded by I6I73_01650.
- D-Erythrose 4-phosphate + H2O + Phosphoenolpyruvate => 2-Dehydro-3-deoxy-D-arabino-heptonate 7-phosphate + Phosphate in the default. 3-deoxy-D-arabino-heptulosonate 7-phosphate synthetase (EC 2.5.1.54), encoded by I6I73_11550.
- 2-Dehydro-3-deoxy-D-arabino-heptonate 7-phosphate => 3-Dehydroquinate + Phosphate in the default. 3-dehydroquinate synthase (EC 4.2.3.4), encoded by I6I73_00860.
- 3-Dehydroquinate => 3-Dehydroshikimate + H2O in the default. 3-dehydroquinate dehydratase, irreversible (EC 4.2.1.10), encoded by I6I73_09170 or I6I73_00865.
- 3-Dehydroshikimate + H+ + NADPH <=> NADP+ + Shikimate in the default. Shikimate dehydrogenase (EC 1.1.1.25, 1.1.1.282), encoded by I6I73_00840.
- ATP + Shikimate => ADP + H+ + Shikimate 5-phosphate in the default. Shikimate kinase (EC 2.7.1.71), encoded by I6I73_00855.
- Phosphoenolpyruvate + Shikimate 5-phosphate <=> 5-O-(1-Carboxyvinyl)-3-phosphoshikimate + Phosphate in the default. 3-phosphoshikimate 1-carboxyvinyltransferase (EC 2.5.1.19), encoded by I6I73_04165.
- 5-O-(1-Carboxyvinyl)-3-phosphoshikimate => Chorismate + Phosphate in the default. Chorismate synthase (EC 4.2.3.5), encoded by I6I73_00850.
- Chorismate => Prephenate in the default. Chorismate mutase (EC 5.4.99.5), encoded by I6I73_03720.
- NAD+ + Prephenate => 3-(4-Hydroxyphenyl)pyruvate + CO2 + NADH in the default. Prephenate dehydrogenase (EC 1.3.1.12), encoded by I6I73_06905.
- 2-Oxoglutarate + L-Tyrosine <=> 3-(4-Hydroxyphenyl)pyruvate + L-Glutamate in the default. Tyrosine transaminase (EC 2.6.1.1, 2.6.1.5, 2.6.1.57, 2.6.1.9), encoded by I6I73_09020 or I6I73_05035.
- ATP + L-Glutamate => ADP + L-Glutamate 5-phosphate in the default. Glutamate 5-kinase (EC 2.7.2.11), encoded by I6I73_10750.
- L-Glutamate 5-phosphate + H+ + NADPH => L-Glutamate 5-semialdehyde + NADP+ + Phosphate in the default. Glutamate-5-semialdehyde dehydrogenase (EC 1.2.1.41), encoded by I6I73_10780.
- L-Glutamate 5-semialdehyde => 1-Pyrroline-5-carboxylate + H2O + H+ in the default. L-glutamate 5-semialdehyde dehydratase (spontaneous), spontaneous (no gene).
- 1-Pyrroline-5-carboxylate + 2 H+ + NADPH => NADP+ + L-Proline in the default. Pyrroline-5-carboxylate reductase (EC 1.5.1.2), encoded by I6I73_06140.
- 1-Pyrroline-5-carboxylate + 2 H+ + NADH => NAD+ + L-Proline in the default. Pyrroline-5-carboxylate reductase(nadh) (EC 1.5.1.2, 1.5.99.8), encoded by I6I73_06140.
- 2-Oxoglutarate + L-Isoleucine <=> (S)-3-Methyl-2-oxopentanoate + L-Glutamate in the default. Isoleucine transaminase (EC 2.6.1.42), encoded by I6I73_11460.
- 2-Oxoglutarate + L-Leucine <=> 4-Methyl-2-oxopentanoate + L-Glutamate in the default. Leucine transaminase (EC 2.6.1.42, 2.6.1.6, 2.6.1.67), encoded by I6I73_11460.
- 2-Oxoglutarate + L-Phenylalanine <=> L-Glutamate + Phenylpyruvate in the default. Phenylalanine transaminase (EC 2.6.1.1, 2.6.1.5, 2.6.1.57, 2.6.1.9), encoded by I6I73_09020 or I6I73_05035.
- 3-Phosphohydroxypyruvate + L-Glutamate => 2-Oxoglutarate + O-Phospho-L-serine in the default. Phosphoserine transaminase (EC 2.6.1.52), encoded by I6I73_03835.
- Isocitrate + NADP+ <=> 2-Oxoglutarate + CO2 + NADPH in the default. Isocitrate dehydrogenase (NADP) (EC 1.1.1.42), encoded by I6I73_04995 or I6I73_04970.
- 2-Oxoglutarate + N-Succinyl-LL-2,6-diaminoheptanedioate <=> L-Glutamate + N-Succinyl-2-L-amino-6-oxoheptanedioate in the default. Succinyldiaminopimelate transaminase (EC 2.6.1.17), encoded by I6I73_01030 or I6I73_02805 or I6I73_03905.
- 2-Oxoglutarate + L-Valine <=> 3-Methyl-2-oxobutanoate + L-Glutamate in the default. Valine transaminase (EC 2.6.1.42, 2.6.1.6), encoded by I6I73_11460.
- 3-Methyl-2-oxobutanoate + Acetyl-CoA + H2O => 3-Carboxy-3-hydroxy-4-methylpentanoate + CoA + H+ in the default. 2-isopropylmalate synthase (EC 2.3.3.13), encoded by I6I73_06710.
- H2O + O-Phospho-L-serine => Phosphate + L-Serine in the default. Phosphoserine phosphatase (L-serine) (EC 3.1.3.3), encoded by I6I73_01545 or (I6I73_07645 and I6I73_06125 and I6I73_10030).
- Acetyl-CoA + L-Serine <=> O-Acetyl-L-serine + CoA in the default. Serine O-acetyltransferase (EC 2.3.1.30), encoded by I6I73_09895.
- O-Acetyl-L-serine + Hydrogen sulfide => Acetate + L-Cysteine in the default. Cysteine synthase (EC 2.5.1.47, 2.5.1.65), encoded by I6I73_09900.
- L-Cysteine + O-Succinyl-L-homoserine => L-Cystathionine + H+ + Succinate in the default. O-succinylhomoserine lyase (L-cysteine) (EC 2.5.1.48), encoded by I6I73_10420.
- L-Cystathionine + H2O => L-Homocysteine + Ammonium + Pyruvate in the default. Cystathionine b-lyase (EC 4.4.1.8), encoded by I6I73_10945.
- 2-Oxobutanoate + H+ + Pyruvate => (S)-2-Aceto-2-hydroxybutanoate + CO2 in the default. 2-aceto-2-hydroxybutanoate synthase (EC 2.2.1.6), encoded by I6I73_02055 or I6I73_02060 or I6I73_04325.
- H+ + 2 Pyruvate => (S)-2-Acetolactate + CO2 in the default. Acetolactate synthase (EC 2.2.1.6), encoded by I6I73_04325 or (I6I73_02055 and I6I73_02060).
- ATP + Bicarbonate + Pyruvate => ADP + H+ + Oxaloacetate + Phosphate in the default. Pyruvate carboxylase (EC 6.4.1.1), encoded by I6I73_04815.
- Acetyl-CoA + H2O + Oxaloacetate => Citrate + CoA + H+ in the default. Citrate synthase (EC 2.3.3.1, 2.3.3.16, 2.3.3.3), encoded by I6I73_03830.
- Citrate <=> Isocitrate in the default. Aconitate hydratase (EC 4.2.1.3), encoded by I6I73_01530.
- L-Serine => Ammonium + Pyruvate in the default. L-serine deaminase (EC 4.3.1.15, 4.3.1.17, 4.3.1.19), encoded by I6I73_00265 or I6I73_00755.
- H+ + Prephenate => CO2 + H2O + Phenylpyruvate in the default. Prephenate dehydratase (EC 4.2.1.51, 4.2.1.91), encoded by I6I73_08705.
- D-Erythrose 4-phosphate + D-Xylulose 5-phosphate <=> D-Fructose 6-phosphate + Glyceraldehyde 3-phosphate in the default. Transketolase (EC 2.2.1.1), encoded by I6I73_01645.
- Dihydroxyacetone phosphate <=> Glyceraldehyde 3-phosphate in the default. Triose-phosphate isomerase (EC 5.3.1.1), encoded by I6I73_01675.
- L-Aspartate + ATP + L-Glutamine + H2O => AMP + L-Asparagine + L-Glutamate + H+ + Diphosphate in the default. Asparagine synthase (glutamine-hydrolysing) (EC 6.3.5.4), encoded by I6I73_11480.
- H2O + L-Histidinol phosphate => L-Histidinol + Phosphate in the default. Histidinol-phosphatase (EC 3.1.3.15), encoded by I6I73_11840 or I6I73_04010.
- H2O + L-Histidinol + 2 NAD+ => 3 H+ + L-Histidine + 2 NADH in the default. Histidinol dehydrogenase (EC 1.1.1.23), encoded by I6I73_11830.
- (R)-2,3-Dihydroxy-3-methylbutanoate => 3-Methyl-2-oxobutanoate + H2O in the default. Dihydroxy-acid dehydratase (2,3-dihydroxy-3-methylbutanoate) (EC 4.2.1.9), encoded by I6I73_02070.
- (R)-2,3-Dihydroxy-3-methylpentanoate => (S)-3-Methyl-2-oxopentanoate + H2O in the default. Dihydroxy-acid dehydratase (2,3-dihydroxy-3-methylpentanoate) (EC 4.2.1.9), encoded by I6I73_02070.
- D-Glycerate 2-phosphate <=> H2O + Phosphoenolpyruvate in the default. Enolase (EC 4.2.1.11), encoded by I6I73_03165.
- ADP + H+ + Phosphoenolpyruvate => ATP + Pyruvate in the default. Pyruvate kinase (EC 2.7.1.40), encoded by I6I73_11895.
- L-Homoserine + NADP+ <=> L-Aspartate 4-semialdehyde + H+ + NADPH in the default. Homoserine dehydrogenase (NADPH) (EC 1.1.1.3), encoded by I6I73_02485.
- ATP + L-Homoserine => ADP + H+ + O-Phospho-L-homoserine in the default. Homoserine kinase (EC 2.7.1.39), encoded by I6I73_02480.
- H2O + O-Phospho-L-homoserine => Phosphate + L-Threonine in the default. Threonine synthase (EC 4.2.3.1), encoded by I6I73_11370.
- L-Threonine => Acetaldehyde + Glycine in the default. Threonine aldolase (EC 4.1.2.48, 4.1.2.5), encoded by I6I73_05235.
- L-Threonine => 2-Oxobutanoate + Ammonium in the default. L-threonine deaminase (EC 4.3.1.19), encoded by I6I73_11770 or I6I73_00265.
- D-Glycerate 2-phosphate <=> 3-Phospho-D-glycerate in the default. Phosphoglycerate mutase (EC 5.4.2.1, 5.4.2.11, 5.4.2.12), encoded by I6I73_08710 or I6I73_10795 or I6I73_06030 or I6I73_06170.
- 3-Phospho-D-glycerate + NAD+ => 3-Phosphohydroxypyruvate + H+ + NADH in the default. Phosphoglycerate dehydrogenase (EC 1.1.1.95), encoded by I6I73_10755 or I6I73_02030.
- D-Ribulose 5-phosphate <=> D-Xylulose 5-phosphate in the default. Ribulose 5-phosphate 3-epimerase (EC 5.1.3.1), encoded by I6I73_01735.
- H2O + N-Succinyl-LL-2,6-diaminoheptanedioate => LL-2,6-Diaminoheptanedioate + Succinate in the default. Succinyl-diaminopimelate desuccinylase (EC 3.5.1.18), encoded by I6I73_07310 or I6I73_02770.
- LL-2,6-Diaminoheptanedioate <=> Meso-2,6-Diaminoheptanedioate in the default. Diaminopimelate epimerase (EC 5.1.1.7), encoded by I6I73_00140.
- Meso-2,6-Diaminoheptanedioate + H+ => CO2 + L-Lysine in the default. Diaminopimelate decarboxylase (EC 4.1.1.20), encoded by I6I73_02490.
- H2O + Succinyl-CoA + 2,3,4,5-Tetrahydrodipicolinate => CoA + N-Succinyl-2-L-amino-6-oxoheptanedioate in the default. Tetrahydrodipicolinate succinylase (EC 2.3.1.117), encoded by I6I73_02780.

Subsystem: Biosynthesis of amino acids